# MAP2K1 (Dual specificity mitogen-activated protein kinase kinase 1, MAP2K1, UniProt Q02750)

Organism: Homo sapiens
EC: 2.7.12.2

## Function
Dual specificity protein kinase which acts as an essential component of the MAP kinase signal transduction pathway. Binding of extracellular ligands such as growth factors, cytokines and hormones to their cell-surface receptors activates RAS and this initiates RAF1 activation. RAF1 then further activates the dual-specificity protein kinases MAP2K1/MEK1 and MAP2K2/MEK2. Both MAP2K1/MEK1 and MAP2K2/MEK2 function specifically in the MAPK/ERK cascade, and catalyze the concomitant phosphorylation of a threonine and a tyrosine residue in a Thr-Glu-Tyr sequence located in the extracellular signal-regulated kinases MAPK3/ERK1 and MAPK1/ERK2, leading to their activation and further transduction of the signal within the MAPK/ERK cascade. Depending on the cellular context, this pathway mediates diverse biological functions such as cell growth, adhesion, survival and differentiation, predominantly through the regulation of transcription, metabolism and cytoskeletal rearrangements. One target of the MAPK/ERK cascade is peroxisome proliferator-activated receptor gamma (PPARG), a nuclear receptor that promotes differentiation and apoptosis. MAP2K1/MEK1 has been shown to export PPARG from the nucleus. The MAPK/ERK cascade is also involved in the regulation of endosomal dynamics, including lysosome processing and endosome cycling through the perinuclear recycling compartment (PNRC), as well as in the fragmentation of the Golgi apparatus during mitosis.

## Reactions it takes part in
RAF1 => MAP2K1
MAP2K1 => Mitogen-activated protein kinase 3